Phosphatidylcholine biosynthesis in Spinacia oleracea (Spinach)

Class: Phospholipid metabolism

Sub-pathway: phosphocholine from phosphoethanolamine
Step 1 of 1: Phosphoethanolamine N-methyltransferase, gene PEAMT, UniProt Q9M571, EC 2.1.1.103
  phosphoethanolamine + S-adenosyl-L-methionine => N-methylethanolamine phosphate + S-adenosyl-L-homocysteine + H(+) [RHEA:20365] PMID:10799484
  N,N-dimethylethanolamine phosphate + S-adenosyl-L-methionine => phosphocholine + S-adenosyl-L-homocysteine + H(+) [RHEA:25325] PMID:10799484
  N-methylethanolamine phosphate + S-adenosyl-L-methionine => N,N-dimethylethanolamine phosphate + S-adenosyl-L-homocysteine + H(+) [RHEA:25321] PMID:10799484
  Regulation: Inhibited by phosphocholine but not by choline, glycine betaine, monomethylethanolamine or dimethylethanolamine.
  Location: Cytoplasm
  Function: Catalyzes N-methylation of phosphoethanolamine, phosphomonomethylethanolamine and phosphodimethylethanolamine, the three methylation steps required to convert phosphoethanolamine to phosphocholine (PubMed:10799484). Mediates a key step in the biosynthesis of choline, a precursor of the osmoprotectant glycine betaine (PubMed:10799484). Has no ethanolamine- or phosphatidylethanolamine-N-methyltransferase activity (PubMed:10799484).
  Evidence for the pathway: curator inference
